A biochemical reaction

[Equation]
S-Adenosyl-L-methionine + Methaneselenol <=> S-Adenosyl-L-homocysteine + Dimethyl selenide

[Compounds]
  S-Adenosyl-L-methionine (C00019, C15H22N6O5S)
  S-Adenosyl-L-homocysteine (C00021, C14H20N6O5S)
  Dimethyl selenide (C02535, C2H6Se)
  Methaneselenol (C05703, CH4Se)

[Substrate-product pairs]
  S-Adenosyl-L-methionine / S-Adenosyl-L-homocysteine (RC00003)
  Dimethyl selenide / Methaneselenol (RC02500)

[Pathways]
  Selenocompound metabolism (map00450)

This reaction is S-adenosyl-L-methionine:methaneselenol Se-methyltransferase.
KEGG reaction R09369

[Enzymes]
  (EC 2.1.1.-)
